MNXR168680: reaction in the MetaNetX namespace

Reaction: hexadecanoate (MNXM108) + H(+) (MNXM1) + 1-hexadecanoyl-sn-glycero-3-phospho-(1'-sn-glycerol) (MNXM6605) = 1,2-dihexadecanoyl-sn-glycero-3-phospho-(1'-sn-glycerol) (MNXM734042) + H2O (WATER)
Mass and charge balanced.
Compounds:
- hexadecanoate (MNXM108; chebi:7896), C16H31O2, charge -1, SMILES CCCCCCCCCCCCCCCC(=O)[O-]
- H(+) (MNXM1; mnx:PROTON), H, charge 1, SMILES [H+]
- 1-hexadecanoyl-sn-glycero-3-phospho-(1'-sn-glycerol) (MNXM6605; chebi:75158), C22H44O9P, charge -1, SMILES CCCCCCCCCCCCCCCC(=O)OC[C@@H](O)COP(=O)([O-])OC[C@@H](O)CO
- 1,2-dihexadecanoyl-sn-glycero-3-phospho-(1'-sn-glycerol) (MNXM734042; chebi:72829), C38H74O10P, charge -1, SMILES CCCCCCCCCCCCCCCC(=O)OC[C@H](COP(=O)([O-])OC[C@@H](O)CO)OC(=O)CCCCCCCCCCCCCCC
- H2O (WATER; mnx:WATER), H2O, charge 0, SMILES [H]O[H]

The same reaction in each source database:
- Rhea 45472: 1,2-dihexadecanoyl-sn-glycero-3-phospho-(1'-sn-glycerol) + H2O = 1-hexadecanoyl-sn-glycero-3-phospho-(1'-sn-glycerol) + hexadecanoate + H(+)
